# BAIAP2L1
Type: protein
Organism: Homo sapiens
Identifier: Q9UHR4
Protein name: BAR/IMD domain-containing adapter protein 2-like 1

Curated causal relations that act on it:
- SRC (Proto-oncogene tyrosine-protein kinase Src) up-regulates the activity of BAIAP2L1 by phosphorylation at Tyr163 (YEHKEIEyVETVTSR), Tyr274 (SNVVRKDyDTLSKCS), Tyr439 (VVIPPPDyLECLSMG), Tyr293 (PAPSGRAyTSPLIDM), Tyr37 (LINLGKNyEKAVNAM), Tyr156 (GSRNALKyEHKEIEY).
  Evidence (PMID 21840312; in vitro): Here, we report that overexpression of IRTKS increases the speed of wound closure of HT1080 cells in a Src-dependent manner. Active Src phosphorylates IRTKS in vivo and in vitro. Deletion mapping and mutation analysis revealed that six tyrosine residues (Y37, Y156, Y163, Y274, Y293 and Y439) were Src-stimulated phosphorylation sites on IRTKS. Disruption of Src-stimulated IRTKS phosphorylation abolished the effect of IRTKS on wound closure. Collectively, these data suggest Src-stimulated IRTKS phosphorylation is essential for its function in cell motility.